Fusidic Acid
Homo sapiens, Comparative Toxicogenomics Database, MeSH D005672

Fusidic Acid results in decreased activity of protein:
- SLCO1B1, SLCO1B3 (PMID 27676153)
- ABCB11 (PMID 20829430)

Interactions in context:
- Fusidic Acid inhibits the reaction [ABCB1 protein results in increased export of Digoxin] (PMID 26888941)
- Fusidic Acid inhibits the reaction [ABCB11 protein results in increased transport of Taurocholic Acid] (PMID 24014644, 27676153)
- Fusidic Acid inhibits the reaction [CYP3A4 protein results in increased hydroxylation of Midazolam] (PMID 26888941)
- Fusidic Acid inhibits the reaction [SLC10A1 protein results in increased transport of Taurocholic Acid] (PMID 27676153)
- Fusidic Acid inhibits the reaction [SLCO1B1 protein results in increased uptake of Rosuvastatin Calcium] (PMID 26888941)
- Fusidic Acid inhibits the reaction [SLCO1B3 protein results in increased uptake of Rosuvastatin Calcium] (PMID 26888941)
- Fusidic Acid inhibits the reaction [UGT1A1 protein results in increased glucuronidation of Estradiol] (PMID 27676153)

Effects on cell and tissue processes:
- Fusidic Acid results in decreased canalicular bile acid transport, in Bile Canaliculi, Hepatocytes, Cells, Cultured (PMID 27676153)
- Fusidic Acid results in decreased cellular metabolic process, in Hep G2 Cells (PMID 36617552)
- Fusidic Acid results in decreased cellular metabolic process, in Hepatocytes, Cell Line, Tumor (PMID 36617552)
